MetaCyc pathway: soybean saponin I biosynthesis

13 reactions in ModelSEED biochemistry, ordered through shared intermediates.

1. rxn04330 | (3S)-2,3-epoxy-2,3-dihydrosqualene mutase (cyclizing, beta-amyrin-forming) | Squalene 2,3-oxide => beta-Amyrin | EC 5.4.99.39
2. rxn24599 | beta-amyrin 24-hydroxylase | O2 + beta-Amyrin + Donor-H2 <=> H2O + 24-Hydroxy-beta-amyrin + Acceptor | EC 1.14.99.43
3. rxn24602 | RXN-8085.c | NADPH + O2 + H+ + 24-Hydroxy-beta-amyrin => H2O + NADP + Soyasapogenol B | EC 1.14.13.-
4. rxn24603 | soyasapogenol glucuronosyltransferase | UDPglucuronate + Soyasapogenol B <=> UDP + H+ + soyasapogenol B-3-O-beta-glucuronide | EC 2.4.1.262; dG'0 -0.6 +/- 0.6 kcal/mol (eQuilibrator)
5. rxn22774 | GmSGT2 (gene name) | UDP-galactose + soyasapogenol B-3-O-beta-glucuronide <=> UDP + H+ + Soyasaponin III | EC 2.4.1.272; dG'0 -0.9 +/- 0.6 kcal/mol (eQuilibrator)
6. rxn16600 | UDP-rhamnose:soyasaponin III rhamnosyltransferase | UDP-L-rhamnose + Soyasaponin III <=> UDP + H+ + Soyasaponin I | EC 2.4.1.273; dG'0 -2.1 +/- 0.5 kcal/mol (eQuilibrator)
7. rxn24600 | RXN-8083.c | NADPH + O2 + H+ + beta-Amyrin => H2O + NADP + Sophoradiol | EC 1.14.13.-
8. rxn24601 | beta-amyrin 24-hydroxylase | O2 + Sophoradiol + Donor-H2 <=> H2O + Soyasapogenol B + Acceptor | EC 1.14.99.43
9. rxn41098 | unnamed reaction | soyasapogenol B-3-O-beta-glucuronide + UDP-D-galactopyranose <=> UDP + H+ + Soyasaponin III | EC 2.4.1.272; dG'0 -1.5 +/- 0.5 kcal/mol (eQuilibrator)
10. rxn41710 | unnamed reaction | O2 + beta-Amyrin + Reduced flavin <=> H2O + H+ + Flavin + Sophoradiol | EC 1.14.14.M31
11. rxn48465 | unnamed reaction | O2 + Sophoradiol + Reduced flavin <=> H2O + H+ + Soyasapogenol B + Flavin
12. rxn43600 | unnamed reaction | O2 + beta-Amyrin + Reduced flavin <=> H2O + H+ + Flavin + 24-Hydroxy-beta-amyrin | EC 1.14.14.134
13. rxn46352 | unnamed reaction | O2 + 24-Hydroxy-beta-amyrin + Reduced flavin <=> H2O + H+ + Soyasapogenol B + Flavin

Classes: Triterpenoid Biosynthesis; Terpenoid Biosynthesis; Secondary Metabolite Biosynthesis